# C2a-C3a:*-*:C2c-C3b; C2c-C3b:X-*:C1b+C2a-C1b+C3a
KEGG reaction class RC03539 (atom-type changes at the reaction centre, the different atoms and the matched atoms)

Substrate-product pairs
2-Amino-4-chloro-4-pentenoic acid / L-Propargylglycine

Reactions
2-Amino-4-chloro-4-pentenoic acid <=> L-Propargylglycine + Cl- + H+ (R12409)

Pathways
Biosynthesis of various other secondary metabolites (rn00997)
Metabolic pathways (rn01100)
Biosynthesis of secondary metabolites (rn01110)

Orthologs
L-2-amino-4-chloropent-4-enoate dechlorinase/desaturase [EC:4.5.1.-] (K23671)
